Reaction class: C2x-C4a:N2y+*-*+O4a:C1x-C1b; N2y-N1b:C2x-*:C1a+C1x-C1a+C1b
KEGG reaction class RC01332 (atom-type changes at the reaction centre, the different atoms and the matched atoms)

Substrate-product pairs:
* 1-Methylpyrrolinium / 4-Methylaminobutanal

Reactions:
* 4-Methylaminobutanal <=> 1-Methylpyrrolinium + H2O (R05335)
